Compound: Delphinidin 3-(6-p-coumaroyl)glucoside
KEGG compound C16370

## Properties
* Formula: C30H27O14
* Exact mass: 611.1401
* Mol weight: 611.52

## Reactions
* Delphinidin 3-O-glucoside + p-Coumaroyl-CoA <=> Delphinidin 3-(6-p-coumaroyl)glucoside + CoA (R07929, EC 2.3.1.215)

## Pathways
* Anthocyanin biosynthesis (map00942)

## Classification
* Lipids > PK  Polyketides > PK12 Flavonoids > PK1201 Anthocyanidins
* Phytochemical compounds > Flavonoids > Flavonoids > Anthocyanidins and anthocyanins
* Glycosides > O-glycosides > Anthocyanin glycosides > Glycosylated delphinidin

## Cross-references
* PubChem: 47205678
* ChEBI: 75677
* LIPIDMAPS: LMPK12010293
* KNApSAcK: C00006878
* J-GLOBAL: J657.836E
